Organism: Salmonella dublin (strain CT_02021853)

Member: Phosphate acyltransferase, gene plsX (SeD_A2177), UniProt B5FKB5, EC 2.3.1.274
  a fatty acyl-[ACP] + phosphate = an acyl phosphate + holo-[ACP] [RHEA:42292]
  Location: Cytoplasm
  Evidence for the pathway: by sequence model
Member: Glycerol-3-phosphate acyltransferase, gene plsY (SeD_A3563), UniProt B5FHU2, EC 2.3.1.15, 2.3.1.n5
  sn-glycerol 3-phosphate + an acyl-CoA = a 1-acyl-sn-glycero-3-phosphate + CoA [RHEA:15325]
  a fatty acyl-[ACP] + sn-glycerol 3-phosphate = a 1-acyl-sn-glycero-3-phosphate + holo-[ACP] [RHEA:42300]
  Location: Cell inner membrane; Multi-pass membrane protein
  Function: Catalyzes the transfer of an acyl group from acyl-ACP to glycerol-3-phosphate (G3P) to form lysophosphatidic acid (LPA). This enzyme can also utilize acyl-CoA as fatty acyl donor, but not acyl-PO(4).
  Evidence for the pathway: by sequence model

Pathway: phospholipid metabolism (lipid metabolism) in Salmonella dublin (strain CT_02021853).
